APY0201
Homo sapiens, Comparative Toxicogenomics Database, MeSH C000593705

Interactions in context:
- APY0201 results in decreased phosphorylation of and affects the localization of and results in increased activity of TFEB protein (PMID 31582538)
- TFEB protein results in increased susceptibility to APY0201 (PMID 31582538)

Effects on cell and tissue processes:
- APY0201 results in increased autophagy, in Cell Line, Tumor (PMID 31582538)
